ethanol degradation III
Source: HumanCyc, through Pathway Commons. Organism: Homo sapiens.
The pairs below are inferred automatically from reactions and complexes. Any citations are for those, not for the pair itself.

Network:
- Each of acetoacetate, propionate affects ACSS2 [PMID 10843999].
- ALDH2 catalyses a step that precedes the step catalysed by ACSS1 [PMID 18196, 4065146, 4326157, 10631996, 11150295, 16788062 and 6 more]; ACSS2 [PMID 10631996, 10843999]; ACSS3 [PMID 18196, 4065146, 10631996, 16788062, 17762044, 20616185].
- ALDH3A2 catalyses a step that precedes the step catalysed by ACSS1, ACSS3; ACSS2 [PMID 10843999, 12616643, 12623130].
- CYP2E1 catalyses a step that precedes the step catalysed by ALDH2 [PMID 8512495, 8627510, 8850269, 9273829, 10631996, 10780266 and 12 more]; ALDH3A2 [PMID 8627510, 10620320, 12616643, 17084996, 17084997].
- CYP2G1P catalyses a step that precedes the step catalysed by ALDH2 [PMID 10631996]; ALDH3A2.
- acetaldehyde is consumed under control of ALDH2 [PMID 18196, 4065146, 8512495, 8850269, 9273829, 10631996 and 17 more]; ALDH3A2 [PMID 12616643].
- ethanol is consumed under control of CYP2E1 [PMID 409715, 3675576, 7562599, 8627510, 9028626, 9884161 and 14 more]; CYP2G1P.
- Each of acetate, coenzyme A(4-) is consumed under control of ACSS1 [PMID 4326157, 11150295, 16788062, 17762044]; ACSS2 [PMID 10843999, 12623130]; ACSS3 [PMID 16788062, 17762044].
- acetaldehyde is used to produce acetate [PMID 18196, 4065146, 10631996, 12616643, 18983992, 18983993 and 3 more].
- ethanol is used to produce acetaldehyde [PMID 9982, 270680, 409715, 427099, 1755855, 1985938 and 20 more].
- acetate is used to produce adenosine 5'-monophosphate(2-) [PMID 16788062, 17762044]; acetyl-CoA(4-) [PMID 4326157, 10843999, 11150295, 12623130, 16788062, 17762044].
- coenzyme A(4-) is used to produce adenosine 5'-monophosphate(2-) [PMID 3705620, 5862532, 7061490, 7061494, 10198260, 10434065 and 28 more]; acetyl-CoA(4-) [PMID 238571, 676035, 1121274, 1127438, 1358203, 1371749 and 117 more].
- ACSS1 controls production of adenosine 5'-monophosphate(2-) [PMID 16788062, 17762044]; acetyl-CoA(4-) [PMID 4326157, 11150295, 16788062, 17762044].
- ACSS2 controls production of adenosine 5'-monophosphate(2-) [PMID 10843999]; acetyl-CoA(4-) [PMID 10843999, 12623130].
- ACSS3 controls production of acetyl-CoA(4-), adenosine 5'-monophosphate(2-) [PMID 16788062, 17762044].
- ALDH2 controls production of acetate [PMID 18196, 4065146, 10631996, 18983992, 18983993, 19382904 and 2 more].
- ALDH3A2 controls production of acetate [PMID 12616643].
- CYP2E1 controls production of acetaldehyde [PMID 409715, 3675576, 8627510, 9028626, 9884161, 10620320 and 3 more].
- CYP2G1P controls production of acetaldehyde.
- acetate reacts with coenzyme A(4-) [PMID 4326157, 10843999, 11150295, 12623130, 16788062, 17762044].

Genes (7): ACSS1, ACSS2, ACSS3, ALDH2, ALDH3A2, CYP2E1, CYP2G1P
Small molecules (8): acetaldehyde; acetate; acetoacetate; acetyl-CoA(4-); adenosine 5'-monophosphate(2-); coenzyme A(4-); ethanol; propionate